Curated chemical-gene interactions, Comparative Toxicogenomics Database
Organism: Homo sapiens

Interactions in context:
- the compound inhibits the reaction [Arachidonic Acid results in increased localization of NCF1 protein] (PMID 20832062)
- Cholesterol, LDL affects the reaction [the compound inhibits the reaction [Arachidonic Acid results in increased cleavage of NOX1 protein]] (PMID 20832062)

Effects on cell and tissue processes:
- the compound inhibits the reaction [Arachidonic Acid results in increased response to oxidative stress], in Blood Platelets (PMID 20832062)

Compound: Adiponectin (MeSH D052242)
